microRNA: hsa-miR-545-3p
Species: Homo sapiens
Database: miRTarBase
Content: experimentally tested microRNA to target interactions; genes are those of the organism named

Repressed targets with strong evidence (6):
- SNAI2 (snail family transcriptional repressor 2): Luciferase reporter assay (site UACUAUAUAUUUGCUGA, UACUAUAUAGGGGGGGA); PMID 23434592
- WNT5A (Wnt family member 5A): Luciferase reporter assay, Microarray, qRT-PCR, Western blotting (site cuuCACCCCUUUGUCUCCAa, auAUGCAGUGUACAAUUUGCUGg); PMID 33928018
- ZEB2 (zinc finger E-box binding homeobox 2): Luciferase reporter assay, Western blotting, qRT-PCR, ELISA; PMID 32104945
- UBFD1 (ubiquitin family domain containing 1): Luciferase reporter assay, Western blotting, qRT-PCR (site ucucuuuugugcUGUUUGCUGU); PMID 38511057
- CDK4 (cyclin dependent kinase 4): Luciferase reporter assay, qRT-PCR, Western blot (site UCUACAGAUUACUUUGCUGC); PMID 24505359
- PRKCI (protein kinase C iota): Luciferase reporter assay, Western blotting, qRT-PCR, ELISA; PMID 32104945

Tested and not found to be a functional target (1):
- LRP1 (LDL receptor related protein 1): qRT-PCR, Luciferase reporter assay, Western blot; PMID 19665999

Weak evidence from CLASH, PMID 23622248 (1):
- DIP2C (DIP2 acetate--CoA ligase C (putative))

Weak evidence from HITS-CLIP, PMID 19536157 (7):
- FAM13A (family with sequence similarity 13 member A)
- FIG4 (FIG4 phosphoinositide 5-phosphatase)
- GRAMD2B (GRAM domain containing 2B)
- MTMR14 (myotubularin related protein 14)
- PPIP5K2 (diphosphoinositol pentakisphosphate kinase 2)
- RAB10 (RAB10, member RAS oncogene family)
- SPRTN (SprT-like N-terminal domain)

Weak evidence from HITS-CLIP, PMID 21572407 (2):
MOSMO, TLCD2

Weak evidence from HITS-CLIP, PMID 23313552 (9):
ACBD5, ARL2BP, CYB561, GPR137C, MCFD2, NEGR1, SLC16A9, SOD2, ZFR

Weak evidence from HITS-CLIP, PMID 23706177 (1):
UBXN2A

Weak evidence from HITS-CLIP, PMID 23824327 (18):
C1orf115, MAGEF1, COL12A1, PDCL3, SLC35E2A, ESD, TSC22D2, CTSV, ZFP91, SLC22A3, TWSG1, GCC1, MPHOSPH8, WDFY2, DISC1, FNBP1L, ANKMY1, CTTNBP2NL

Weak evidence from HITS-CLIP, PMID 27418678 (1):
- NDRG4 (NDRG family member 4)

Weak evidence from PAR-CLIP, PMID 20371350 (16):
AGO4 CBX2 CCDC80 FXR1 GPATCH8 LSM11 MSANTD4 PPM1A PTMA RAPH1 RPL15 SIGLEC14 SLC25A12 SLFN11 STRBP USP15

Weak evidence from PAR-CLIP, PMID 21572407 (25):
CLSPN ZNF275 SETD5 ZNF367 WEE1 RAB23 USP48 CDC42SE2 CD46 ARHGAP12 PIP4K2C CRIM1 ATP5MC3 SLC29A1 VCAN MKX HIGD1A RPL7L1 YIPF6 CDV3 RNF138 ZNF704 TPM3 PRDM4 YWHAQ

Weak evidence from PAR-CLIP, PMID 22012620 (7):
DST, ZNF223, PEX5L, RAB32, FCGR2A, DHX35, IFRD1

Weak evidence from PAR-CLIP, PMID 22100165 (2):
- FZD6 (frizzled class receptor 6)
- ZDHHC3 (zDHHC palmitoyltransferase 3)

Weak evidence from PAR-CLIP, PMID 22291592 (2):
- ARIH1 (ariadne RBR E3 ubiquitin protein ligase 1)
- POU6F2 (POU class 6 homeobox 2)

Weak evidence from PAR-CLIP, PMID 23446348 (20):
PLAG1, ZFHX4, RPL18, GABARAPL1, FGF2, ATP13A3, NUP50, PSAT1, BRPF3, ZNF691, PPP2CA, SYP, PDZD8, MAP3K7, SPRED1, HNRNPDL, EN2, ATG14, PHIP, PEX26

Weak evidence from PAR-CLIP, PMID 23592263 (16):
ZFHX3, XRCC6, LFNG, USP53, KLHL18, HSPA5, TRIM44, PLA2G2D, MANEA, SLC39A9, NLK, MT1E, AKT3, RBPJ, HMGB3, AMOTL1

Weak evidence from PAR-CLIP, PMID 24398324 (18):
ZMAT3, SNRPB2, PLEKHA1, ZCCHC3, DDX3X, SMAD7, TRIM37, SACK1C, PLAGL2, TUBB2A, HSPA1B, RPRD2, CSNK1G3, CDCA4, SYPL1, UBN2, CCND1, ZNF622

Weak evidence from PAR-CLIP, PMID 26701625 (11):
POLDIP3, EMC10, PLEKHB2, DDX6, EIF2S3, MLEC, RPRD1B, GRB2, PLEKHM1, TUBB, NPLOC4

Weak evidence from PAR-CLIP, PMID 27292025 (6):
MDM4 SLC45A4 CDK12 CCDC198 CLDN12 SCARF1
